ywlB
Bacillus subtilis 168, DBTBS 4.1

Genes
Genes Synonyms Direction Genome position Function COG ID
ywlB ipc-28d - 3794166..3794609 COG1246E

Operon evidence: Genome analysis
Reference: Presecan E, et al. (1997), Genbank Z38002

Promoters

No Data

Terminator

Terminator sequence Absolute position Position from stop codon Free energy [kcal/mol] Downstream of
TATTAGCGTTGTCCACAATTTGTGGATAACGCTTGTTTTATTACAGG
     >>>>>>>>>>>>   <<<<<<<<<<<<
3794102..3794128
38..64
-20.6
ywlB
